(3R)-hydroxy-(10Z,13Z,16Z,19Z,22Z,25Z)-octacosahexaenoyl-CoA = (2E,10Z,13Z,16Z,19Z,22Z,25Z)-octacosaheptaenoyl-CoA + H2O
Rhea reaction RHEA:39591

Left side:
- (3R)-hydroxy-(10Z,13Z,16Z,19Z,22Z,25Z)-octacosahexaenoyl-CoA [(3R,10Z,13Z,16Z,19Z,22Z,25Z)-3-hydroxyoctacosahexaenoyl-CoA(4−)]: CHEBI:76494; formula C49H74N7O18P3S, charge -4; SMILES CC/C=C\C/C=C\C/C=C\C/C=C\C/C=C\C/C=C\CCCCCC[C@@H](O)CC(=O)SCCNC(=O)CCNC(=O)[C@H](O)C(C)(C)COP(=O)([O-])OP(=O)([O-])OC[C@H]1O[C@@H](n2cnc3c(N)ncnc32)[C@H](O)[C@@H]1OP(=O)([O-])[O-]
Right side:
- (2E,10Z,13Z,16Z,19Z,22Z,25Z)-octacosaheptaenoyl-CoA [(2E,10Z,13Z,16Z,19Z,22Z,25Z)-octacosaheptaenoyl-CoA(4−)]: CHEBI:76495; formula C49H72N7O17P3S, charge -4; SMILES CC/C=C\C/C=C\C/C=C\C/C=C\C/C=C\C/C=C\CCCCCC/C=C/C(=O)SCCNC(=O)CCNC(=O)[C@H](O)C(C)(C)COP(=O)([O-])OP(=O)([O-])OC[C@H]1O[C@@H](n2cnc3c(N)ncnc32)[C@H](O)[C@@H]1OP(=O)([O-])[O-]
- H2O [water]: CHEBI:15377; formula H2O, charge 0; SMILES O
Reaction SMILES (left to right): CC/C=C\C/C=C\C/C=C\C/C=C\C/C=C\C/C=C\CCCCCC[C@@H](O)CC(=O)SCCNC(=O)CCNC(=O)[C@H](O)C(C)(C)COP(=O)([O-])OP(=O)([O-])OC[C@H]1O[C@@H](N2C=NC3=C2N=CN=C3N)[C@H](O)[C@@H]1OP(=O)([O-])[O-]>>CC/C=C\C/C=C\C/C=C\C/C=C\C/C=C\C/C=C\CCCCCC/C=C/C(=O)SCCNC(=O)CCNC(=O)[C@H](O)C(C)(C)COP(=O)([O-])OP(=O)([O-])OC[C@H]1O[C@@H](N2C=NC3=C2N=CN=C3N)[C@H](O)[C@@H]1OP(=O)([O-])[O-].[H]O[H]
Status: approved, chemically balanced.
Gene Ontology function: GO:0080023 (2E)-enoyl-CoA hydratase activity
Specific form of: a (3R)-3-hydroxyacyl-CoA = a (2E)-enoyl-CoA + H2O (RHEA:26526)

Literature: PMID:18554506
